N-Acetylbialaphos
KEGG compound C17951
Also called: N-Acetylphosphinothricin tripeptide

## Properties
  Formula: C13H24N3O7P
  Exact mass: 365.1352
  Mol weight: 365.32

## Reactions
  N-Acetyldemethylphosphinothricin tripeptide + Methylcobalamin + S-Adenosyl-L-methionine + H+ + e- <=> N-Acetylbialaphos + Cob(II)alamin + 5'-Deoxyadenosine + L-Methionine (R08875, EC 2.1.1.326)
  N-Acetylbialaphos + H2O <=> Bialaphos + Acetate (R08876)
  2 S-Adenosyl-L-methionine + N-Acetyldemethylphosphinothricin tripeptide + Reduced acceptor <=> S-Adenosyl-L-homocysteine + 5'-Deoxyadenosine + L-Methionine + N-Acetylbialaphos + Acceptor (R13413, EC 2.1.1.326)

## Pathways
  Phosphonate and phosphinate metabolism (map00440)
  Biosynthesis of secondary metabolites (map01110)

## Cross-references
  CAS: 97412-78-7
  PubChem: 96024172
  ChEBI: 81407
  J-GLOBAL: J2.177.492H
